Possible Homo sapiens genes, matched automatically to the figure's text: RHO, UCP1, IRS1, PIEZO1, TRPV4

Caption: The pathways and interplay with regulate mechanotransduction in the context of chronic disease and polarity. Note that some pathways are not well established and thus represented by a question mark (?) (T2D = Type 2 Diabetes). Please note also → = activates and —| = inhibits.
Paper: Dysfunctional Mechanotransduction through the YAP/TAZ/Hippo Pathway as a Feature of Chronic Disease. Mathias Cobbaut, et al. Cells. 2020 Jan;9(1):151. PMC7016982, F2
Pathway figure: Pathways and interplay with regulate mechanotransduction in the context of chronic disease and polarity
